A mathematical model


Rules and equations
- d(V_membrane)/dt = (-1) / Cm * (i_Kr + i_Ks + i_Na + i_Ca_L + i_Ca_T + i_to + i_sus + i_K1 + i_B_Na + i_B_Ca + i_p + i_CaP + i_NaCa + i_Stim)
- d(m)/dt = alpha_m * (1 - m) - beta_m * m
- d(h1)/dt = (h_infinity - h1) / tau_h1
- d(h2)/dt = (h_infinity - h2) / tau_h2
- d(d_L)/dt = (d_L_infinity - d_L) / tau_d_L
- d(f_L)/dt = (f_L_infinity - f_L) / tau_f_L
- d(d_T)/dt = (d_T_infinity - d_T) / tau_d_T
- d(f_T)/dt = (f_T_infinity - f_T) / tau_f_T
- d(r)/dt = (r_infinity - r) / tau_r
- d(s1)/dt = (s1_infinity - s1) / tau_s1
- d(s2)/dt = (s2_infinity - s2) / tau_s2
- d(s3)/dt = (s3_infinity - s3) / tau_s3
- d(z)/dt = (z_infinity - z) / tau_z
- d(p_a)/dt = (p_a_infinity - p_a) / tau_p_a
- d(p_i)/dt = (p_i_infinity - p_i) / tau_p_i
- d(Na_i)/dt = (-(i_Na + i_B_Na + 3 * i_p + 3 * i_NaCa)) / (Vol_i * F)
- d(K_i)/dt = (-(i_to + i_sus + i_K1 + i_Kr + i_Ks - 2 * i_p)) / (Vol_i * F)
- d(Ca_i)/dt = (-(i_Ca_L + i_Ca_T + i_B_Ca + i_CaP - 2 * i_NaCa + i_up - i_rel)) / (2 * Vol_Ca * F) - (0.08 * dOTCdt + 0.16 * dOTMgCdt + 0.045 * dOCdt)
- d(O_C)/dt = dOCdt
- d(O_TC)/dt = dOTCdt
- d(O_TMgC)/dt = dOTMgCdt
- d(O_TMgMg)/dt = 2000 * Mg_i * (1 - O_TMgC - O_TMgMg) - 666 * O_TMgMg
- d(K_c)/dt = (i_to + i_sus + i_K1 + i_Kr + i_Ks - 2 * i_p) / (Vol_c * F)
- d(O_Calse)/dt = 480 * Ca_rel * (1 - O_Calse) - 400 * O_Calse
- d(Ca_rel)/dt = (i_tr - i_rel) / (2 * Vol_rel * F) - 31 * O_Calse
- d(Ca_up)/dt = (i_up - i_tr) / (2 * Vol_up * F)
- d(F1)/dt = k_F3 * F3 - r_act * F1
- d(F2)/dt = r_act * F1 - r_inact * F2
- d(F3)/dt = F2 * r_inact - k_F3 * F3
- i_Stim = {stim_amplitude if time >= stim_start and time <= stim_end and time - stim_start - floor((time - stim_start) / stim_period) * stim_period <= stim_duration; otherwise 0}
- E_Na = R * T / F * ln(Na_c / Na_i)
- i_Na = P_Na * m^3 * (0.635 * h1 + 0.365 * h2) * Na_c * V_membrane * F^2 / (R * T) * (exp((V_membrane - E_Na) * F / (R * T)) - 1) / (exp(V_membrane * F / (R * T)) - 1)
- E0_m = V_sodium_current_m_gate + 44.4
- alpha_m = (-460) * E0_m / (exp(E0_m / (-12.673)) - 1)
- beta_m = 18400 * exp(E0_m / (-12.673))
- alpha_h = 44.9 * exp((V_sodium_current_h1_gate + 66.9) / (-5.57))
- beta_h = 1491 / (1 + 323.3 * exp((V_sodium_current_h1_gate + 94.6) / (-12.9)))
- h_infinity = alpha_h / (alpha_h + beta_h)
- tau_h1 = 0.03 / (1 + exp((V_sodium_current_h1_gate + 40) / 6)) + 0.00015
- tau_h2 = 0.12 / (1 + exp((V_sodium_current_h2_gate + 60) / 2)) + 0.00045
- d_prime = 1 / (1 + exp((V_membrane - 23) / (-12)))
- i_Ca_L = {1.8 * g_Ca_L * (d_L * f_L + d_prime) * (V_membrane - E_Ca_app) if CT = 1 and PM = 0; 2.1 * g_Ca_L * (d_L * f_L + d_prime) * (V_membrane - E_Ca_app) if CT = 0 and PM = 1; otherwise g_Ca_L * (d_L * f_L + d_prime) * (V_membrane - E_Ca_app)}
- E0_alpha_d_L = V_L_type_Ca_channel_d_L_gate + 45
- E0_beta_d_L = V_L_type_Ca_channel_d_L_gate + 5
- E10 = V_L_type_Ca_channel_d_L_gate + 10
- alpha_d_L = (-16.72) * E0_alpha_d_L / (exp(E0_alpha_d_L / (-2.5)) - 1) + (-50) * E10 / (exp(E10 / (-4.808)) - 1)
- beta_d_L = 4.48 * E0_beta_d_L / (exp(E0_beta_d_L / 2.5) - 1)
- d_L_infinity = 1 / (1 + exp((E10 + 0.95) / (-6.6)))
- tau_d_L = 1 / (alpha_d_L + beta_d_L)
- E0_f_L = V_L_type_Ca_channel_f_L_gate + 18
- alpha_f_L = 8.49 * E0_f_L / (exp(E0_f_L / 4) - 1)
- beta_f_L = 67.922 / (1 + exp(E0_f_L / (-4)))
- f_L_infinity = alpha_f_L / (alpha_f_L + beta_f_L)
- tau_f_L = 1 / (alpha_f_L + beta_f_L)
- i_Ca_T = g_Ca_T * d_T * f_T * (V_membrane - E_Ca_T)
- E0_d_T = V_T_type_Ca_channel_d_T_gate + 23.3
- alpha_d_T = 674.173 * exp(E0_d_T / 30)
- beta_d_T = 674.173 * exp(E0_d_T / (-30))
- d_T_infinity = 1 / (1 + exp((E0_d_T - 0.3) / (-6.1)))
- tau_d_T = 1 / (alpha_d_T + beta_d_T)
- E0_f_T = V_T_type_Ca_channel_f_T_gate + 75
- alpha_f_T = 9.637 * exp(E0_f_T / (-83.3))
- beta_f_T = 9.637 * exp(E0_f_T / 15.38)
- f_T_infinity = alpha_f_T / (alpha_f_T + beta_f_T)
- tau_f_T = 1 / (alpha_f_T + beta_f_T)
- E_K = R * T / F * ln(K_c / K_i)
- i_to = {0.2 * g_to * r * (0.59 * s1^3 + 0.41 * s2^3) * (0.6 * s3^6 + 0.4) * (V_membrane - E_K) if CT = 1 and PM = 0; 0.35 * g_to * r * (0.59 * s1^3 + 0.41 * s2^3) * (0.6 * s3^6 + 0.4) * (V_membrane - E_K) if CT = 0 and PM = 1; otherwise g_to * r * (0.59 * s1^3 + 0.41 * s2^3) * (0.6 * s3^6 + 0.4) * (V_membrane - E_K)}
- i_sus = {0.0014 * (V_membrane + 70) if CT = 1 and PM = 0; 0.0024 * (V_membrane + 70) if CT = 0 and PM = 1; otherwise 0.001 * (V_membrane + 70)}
- alpha_r = 386.6 * exp(V_Ca_independent_transient_outward_K_current_r_gate / 12)
- beta_r = 8.011 * exp(V_Ca_independent_transient_outward_K_current_r_gate / (-7.2))
- r_infinity = 1 / (1 + exp((V_Ca_independent_transient_outward_K_current_r_gate + 15) / (-5.633)))
- tau_r = 1 / (alpha_r + beta_r) + -4
- s1_infinity = 1 / (1 + exp((V_Ca_independent_transient_outward_K_current_s1_gate + 28.29) / 7.06))
- tau_s1 = 0.5466 / (1 + exp((V_Ca_independent_transient_outward_K_current_s1_gate + 32.8) / 0.1)) + 0.0204
- s2_infinity = 1 / (1 + exp((V_Ca_independent_transient_outward_K_current_s2_gate + 28.29) / 7.06))
- tau_s2 = 5.75 / (1 + exp((V_Ca_independent_transient_outward_K_current_s2_gate + 32.8) / 0.1)) + 0.45 / (1 + exp((V_Ca_independent_transient_outward_K_current_s2_gate - 13.54) / (-13.97)))
- s3_infinity = (1 / (1 + exp((V_Ca_independent_transient_outward_K_current_s3_gate + 50.67) / 27.38)) + 0.666) / 1.666
- tau_s3 = 7.5 / (1 + exp((V_Ca_independent_transient_outward_K_current_s3_gate + 23) / 0.5)) + 0.5
- i_Ks = g_Ks * z * (V_membrane - E_K)
- i_Kr = g_Kr * p_a * p_i * (V_membrane - E_K)
- alpha_z = 1.66 * exp(V_delayed_rectifier_K_current_z_gate / 69.452)
- beta_z = 0.3 * exp(V_delayed_rectifier_K_current_z_gate / (-21.826))
- z_infinity = 1 / (1 + exp((V_delayed_rectifier_K_current_z_gate - 0.9) / (-13.8)))
- tau_z = 1 / (alpha_z + beta_z) + 0.06
- alpha_p_a = 9 * exp(V_delayed_rectifier_K_current_pa_gate / 25.371)
- beta_p_a = 1.3 * exp(V_delayed_rectifier_K_current_pa_gate / (-13.026))
- p_a_infinity = 1 / (1 + exp((V_delayed_rectifier_K_current_pa_gate + 5.1) / (-7.4)))
- tau_p_a = 1 / (alpha_p_a + beta_p_a)
- alpha_p_i = 100 * exp(V_delayed_rectifier_K_current_pi_gate / (-54.645))
- beta_p_i = 656 * exp(V_delayed_rectifier_K_current_pi_gate / 106.157)
- p_i_infinity = 1 / (1 + exp((V_delayed_rectifier_K_current_pi_gate + 47.3921) / 18.6603))
- tau_p_i = 1 / (alpha_p_i + beta_p_i)
- i_K1 = {2 * g_K1 * (V_membrane - E_K) * (K_c / (K_c + KmK1))^3 * 1 / (1 + exp(steepK1 * F * (V_membrane - E_K - shiftK1) / (R * T))) if CT = 1 and PM = 0; 2.5 * g_K1 * (V_membrane - E_K) * (K_c / (K_c + KmK1))^3 * 1 / (1 + exp(steepK1 * F * (V_membrane - E_K - shiftK1) / (R * T))) if CT = 0 and PM = 1; otherwise g_K1 * (V_membrane - E_K) * (K_c / (K_c + KmK1))^3 * 1 / (1 + exp(steepK1 * F * (V_membrane - E_K - shiftK1) / (R * T)))}
- E_Ca = R * T / (2 * F) * ln(Ca_c / Ca_i)
- i_B_Na = {2e-05 * (V_membrane - E_Na) if CT = 1 and PM = 0; 3e-05 * (V_membrane - E_Na) if CT = 0 and PM = 1; otherwise g_B_Na * (V_membrane - E_Na)}
- i_B_Ca = {2e-05 * (V_membrane - E_Ca) if CT = 1 and PM = 0; 3e-05 * (V_membrane - E_Ca) if CT = 0 and PM = 1; otherwise g_B_Ca * (V_membrane - E_Ca)}
- i_p = i_NaK_max * K_c / (K_c + k_NaK_K) * Na_i^1.5 / (Na_i^1.5 + k_NaK_Na^1.5) * 1.6 / (1.5 + exp((V_membrane + 60) / (-40)))
- i_CaP = i_CaP_max * Ca_i / (Ca_i + k_CaP)
- i_NaCa = k_NaCa * (Na_i^3 * Ca_c * exp(gamma * F * V_membrane / (R * T)) - Na_c^3 * Ca_i * exp((gamma - 1) * V_membrane * F / (R * T))) / (1 + d_NaCa * (Na_c^3 * Ca_i + Na_i^3 * Ca_c))
- dOCdt = 200000 * Ca_i * (1 - O_C) - 476 * O_C
- dOTCdt = 78400 * Ca_i * (1 - O_TC) - 392 * O_TC
- dOTMgCdt = 200000 * Ca_i * (1 - O_TMgC - O_TMgMg) - 6.6 * O_TMgC
- r_act = 240 * exp(0.08 * (V_membrane - 20)) + 203.8 * (Ca_i / (Ca_i + k_rel))^4
- r_inact = 33.96 + 339.6 * (Ca_i / (Ca_i + k_rel))^4
- i_up = I_up_max * (Ca_i / k_cyca - k_xcs^2 * Ca_up / k_srca) / ((Ca_i + k_cyca) / k_cyca + k_xcs * (Ca_up + k_srca) / k_srca)
- i_tr = (Ca_up - Ca_rel) * 2 * F * Vol_rel / tau_tr
- i_rel = alpha_rel * (F2 / (F2 + 0.25))^2 * (Ca_rel - Ca_i)

Parameters
CT = 1; PM = 0; V_membrane (V) = -80 millivolt; R = 8314 millijoule per mole kelvin; T = 308 kelvin; F = 96487 coulomb per mole; Cm = 5e-05 nanoF; stim_start = 0.01 second; stim_end = 100 second; stim_period = 0.5 second; stim_duration = 0.0002 second; stim_amplitude = -20 picoA
P_Na = 1.4e-06 nanolitre per second; m = 0.01309; V_sodium_current_m_gate (V) millivolt; time_sodium_current_m_gate (time) second; h1 = 0.706; V_sodium_current_h1_gate (V) millivolt; time_sodium_current_h1_gate (time) second; h2 = 0.61493; V_sodium_current_h2_gate (V) millivolt; time_sodium_current_h2_gate (time) second; g_Ca_L = 0.004 nanoS; E_Ca_app = 50 millivolt
d_L = 3e-05; V_L_type_Ca_channel_d_L_gate (V) millivolt; time_L_type_Ca_channel_d_L_gate (time) second; f_L = 0.99981; V_L_type_Ca_channel_f_L_gate (V) millivolt; time_L_type_Ca_channel_f_L_gate (time) second; g_Ca_T = 0.006 nanoS; E_Ca_T = 38 millivolt; d_T = 0.00046; V_T_type_Ca_channel_d_T_gate (V) millivolt; time_T_type_Ca_channel_d_T_gate (time) second; f_T = 0.30752
V_T_type_Ca_channel_f_T_gate (V) millivolt; time_T_type_Ca_channel_f_T_gate (time) second; g_to = 0.050002 nanoS; r = 6e-05; V_Ca_independent_transient_outward_K_current_r_gate (V) millivolt; time_Ca_independent_transient_outward_K_current_r_gate (time) second; s1 = 0.5753; V_Ca_independent_transient_outward_K_current_s1_gate (V) millivolt; time_Ca_independent_transient_outward_K_current_s1_gate (time) second; s2 = 0.39871; V_Ca_independent_transient_outward_K_current_s2_gate (V) millivolt; time_Ca_independent_transient_outward_K_current_s2_gate (time) second
s3 = 0.57363; V_Ca_independent_transient_outward_K_current_s3_gate (V) millivolt; time_Ca_independent_transient_outward_K_current_s3_gate (time) second; g_Ks = 0.0025 nanoS; g_Kr = 0.0035 nanoS; z = 0.02032; V_delayed_rectifier_K_current_z_gate (V) millivolt; time_delayed_rectifier_K_current_z_gate (time) second; p_a = 0.00016; V_delayed_rectifier_K_current_pa_gate (V) millivolt; time_delayed_rectifier_K_current_pa_gate (time) second; p_i = 0.76898
V_delayed_rectifier_K_current_pi_gate (V) millivolt; time_delayed_rectifier_K_current_pi_gate (time) second; g_K1 = 0.00508 nanoS; KmK1 = 0.59 millimolar; steepK1 = 1.393; shiftK1 = -3.6 millivolt; g_B_Na = 6.4e-05 nanoS; g_B_Ca = 3.1e-05 nanoS; k_NaK_K = 1 millimolar; k_NaK_Na = 11 millimolar; i_NaK_max = 0.06441 picoA; i_CaP_max = 0.009509 picoA
k_CaP = 0.0002 millimolar; k_NaCa = 2e-05 picoA per millimolar 4; d_NaCa = 0.0003 per millimolar 4; gamma = 0.45; Na_i = 8.4 millimolar; Ca_i = 7.1e-05 millimolar; K_i = 100 millimolar; Vol_i = 1.26e-05 nanolitre; Vol_Ca = 5.884e-06 nanolitre; O_C = 0.029108; O_TC = 0.014071; O_TMgC = 0.214036
O_TMgMg = 0.693565; Mg_i = 2.5 millimolar; Na_c = 140 millimolar; Ca_c = 2.5 millimolar; K_c = 5 millimolar; Vol_c = 2.5e-06 nanolitre; I_up_max = 2.8 picoA; k_cyca = 0.0003 millimolar; k_srca = 0.5 millimolar; k_xcs = 0.4; alpha_rel = 200 picoA per millimolar; Ca_rel = 0.726776 millimolar
Ca_up = 0.730866 millimolar; Vol_up = 3.969e-07 nanolitre; Vol_rel = 4.4e-08 nanolitre; O_Calse = 0.465921; F1 = 0.288039; F2 = 0.002262; F3 = 0.612697; tau_tr = 0.01 second; k_rel = 0.0003 millimolar; k_F3 = 0.815 per second

This is Aslanidi2009_RightAtrialTissue_Arrhythmogenesis (BioModels MODEL1006230017).

Publication: PMID 19186122

This a model from the article:
Mechanisms of transition from normal to reentrant electrical activity in a model of rabbit atrial tissue: interaction of tissue heterogeneity and anisotropy.
Aslanidi OV, Boyett MR, Dobrzynski H, Li J, Zhang H. Biophys J 2009 Feb;96(3):798-817 19186122 ,
Abstract:
Experimental evidence suggests that regional differences in action potential (AP) morphology can provide a substrate for initiation and maintenance of reentrant arrhythmias in the right atrium (RA), but the relationships between the complex electrophysiological and anatomical organization of the RA and the genesis of reentry are unclear. In this study, a biophysically detailed three-dimensional computer model of the right atrial tissue was constructed to study the role of tissue heterogeneity and anisotropy in arrhythmogenesis. The model of Lindblad et al. for a rabbit atrial cell was modified to incorporate experimental data on regional differences in several ionic currents (primarily, I(Na), I(CaL), I(K1), I(to), and I(sus)) between the crista terminalis and pectinate muscle cells. The modified model was validated by its ability to reproduce the AP properties measured experimentally. The anatomical model of the rabbit RA (including tissue geometry and fiber orientation) was based on a recent histological reconstruction. Simulations with the resultant electrophysiologically and anatomically detailed three-dimensional model show that complex organization of the RA tissue causes breakdown of regular AP conduction patterns at high pacing rates (>11.75 Hz): as the AP in the crista terminalis cells is longer, and electrotonic coupling transverse to fibers of the crista terminalis is weak, high-frequency pacing at the border between the crista terminalis and pectinate muscles results in a unidirectional conduction block toward the crista terminalis and generation of reentry. Contributions of the tissue heterogeneity and anisotropy to reentry initiation mechanisms are quantified by measuring action potential duration (APD) gradients at the border between the crista terminalis and pectinate muscles: the APD gradients are high in areas where both heterogeneity and anisotropy are high, such that intrinsic APD differences are not diminished by electrotonic interactions. Thus, our detailed computer model reconstructs complex electrical activity in the RA, and provides new insights into the mechanisms of transition from focal atrial tachycardia into reentry.
This model was taken from the CellML repository and automatically converted to SBML.
The original model was: Aslanidi OV, Boyett MR, Dobrzynski H, Li J, Zhang H. (2009) - version=1.0
The original CellML model was created by:
Penny Noble
The University of Oxford